Relations of Homo sapiens OR6B3 in Comparative Toxicogenomics Database, through Pathway Commons
This database curates links between chemicals and genes. Its gene-to-gene pairs are inferred by rule, often only because both genes are linked to the same chemical, so the cited papers may not show a direct effect.

OR6B3 is affected by CGP 52608 [PMID 28238834]; aflatoxin B1 [PMID 27153756]; valproic acid [PMID 29154799].
OR6B3 is in a complex with RORA.